MNXR191273: reaction in the MetaNetX namespace

Reaction: N-acetylglycylclavaminate = (3R,5R)-clavulanate-9-aldehyde
Not balanced or not checked.
Compounds:
- N-acetylglycylclavaminate (MNXM1132790; metacycM:CPD-24203), C12H14N3O6, charge -1, SMILES CC(=O)NCC(=O)NC/C=C1\O[C@H]2CC(=O)N2[C@@H]1C(=O)[O-]
- (3R,5R)-clavulanate-9-aldehyde (MNXM3239; chebi:78625), C8H6NO5, charge -1, SMILES O=C/C=C1\O[C@@H]2CC(=O)N2[C@H]1C(=O)[O-]

The same reaction in each source database:
- MetaCyc RXN-8892: N-acetylglycylclavaminate => clavaldehyde
